Pathway figure: Wnt Signaling in Hepatocellular Carcinoma: Biological Mechanisms and Therapeutic Opportunities
Paper: Wnt Signaling in Hepatocellular Carcinoma: Biological Mechanisms and Therapeutic Opportunities. Yingying Zhu, et al. Cells. 2024 Dec;13(23). PMC11640042, F3
Possible Homo sapiens genes, matched automatically to the figure's text: SFRP1, APC, CTNNB1, GATA5, LRP5, LRP6, TM4SF1

Caption: Molecular drugs and targets targeting the Wnt pathway in hepatocellular carcinoma
